Organism: Homo sapiens

Regulation collected from pathway and interaction resources:
1. FYN (Tyrosine-protein kinase Fyn) activates [this gene product] [HINT, HPRD, HPRD-phos, PhosphoPoint, PhosphoSite, REACH, SIGNOR, SPIKE, Sparser, Wang, iPTMnet, phosphoELM; PMID 10458595, 9670010, 11024032, 11483655, 12451687, 16190898, 18673451, 18694808, 18932218, 19026408, 19477150, 19482714, 19874789, 20053906, 20722721, 21054385, 21686074, 21896318, 22009355, 23127881, 23162743, 23357553, 24611998, 25364767, 26229100, 27134685, 28497343, 28526038, 29098072, 29413525, 29780350, 30482274, 30800052, 31551781, 32580508, 33013322, 33285637, 33363455, 34195199, 16713569]
2. DAPK1 (Death-associated protein kinase 1) activates [this gene product] [PhosphoSite, REACH, RLIMS-P, SIGNOR, Sparser, Wang, iPTMnet; PMID 19086921, 21423658, 25434386, 27610621, 27998718, 20141836, 22492045, 23085545, 23144645, 23880846, 25995053, 27447806, 28211672, 28614711, 28731405, 31978252, 32189130, 33692666, 34704002]
3. DLG4 (MAGUK scaffold protein DLG4) activates [this gene product] [BioGRID, DIP, DOMINO, HINT, HPRD, IntAct, LMPID, Lit-BM-17, SIGNOR, SPIKE; PMID 32386416, 32913553, 33000527, 35928572, 20018661, 11937501, 10488080, 11723117, 16990796, 20869595, 26941280, 35914814, 7569905, 8601796, 9278515, 9581762, 10336672, 11997254, 12738960]
4. SRC (Proto-oncogene tyrosine-protein kinase Src) activates [this gene product] [HPRD, HPRD-phos, PhosphoPoint, PhosphoSite, REACH, RLIMS-P, SIGNOR, Sparser, iPTMnet, phosphoELM; PMID 11024032, 11483655, 10884433, 18184784, 21704719, 22516618, 26515544, 27313535, 28106041, 29042318, 29422059, 30740518, 30846840, 31909296, 32140036]
5. CAMK2A (Calcium/calmodulin-dependent protein kinase type II subunit alpha) activates [this gene product] [BioGRID, HINT, HPRD, HPRD-phos, IntAct, PhosphoPoint, PhosphoSite, SIGNOR, iPTMnet, phosphoELM; PMID 11459059, 16436603, 23028764, 11306676, 12147342, 16120608, 19453375, 35830796, 8940188, 9694809]
6. PTPN5 (Tyrosine-protein phosphatase non-receptor type 5) inhibits [this gene product] [REACH, SIGNOR; PMID 20427654, 24012328, 26391783, 27127657, 27457929, 29671352, 19625523]
7. CAMK2B (Calcium/calmodulin-dependent protein kinase type II subunit beta) activates [this gene product] [HPRD, HPRD-phos, PhosphoPoint, PhosphoSite, SIGNOR, iPTMnet, phosphoELM; PMID 11306676, 12147342, 8940188, 16436603]
8. PRKCA (Protein kinase C alpha type) activates [this gene product] [HINT, HPRD, HPRD-phos, PhosphoNetworks, PhosphoPoint, PhosphoSite, SIGNOR, iPTMnet, phosphoELM; PMID 11306676, 12147342, 8940188, 9670010]
9. PRKCB (Protein kinase C beta type) activates [this gene product] [HPRD, HPRD-phos, NetworKIN, PhosphoPoint, PhosphoSite, SIGNOR, iPTMnet, phosphoELM; PMID 11306676, 12147342, 8940188, 17570479]
10. CAMK2G (Calcium/calmodulin-dependent protein kinase type II subunit gamma) acts on [this gene product] [HPRD, PhosphoPoint, Sparser; PMID 16120608, 16436603, 28211672]
11. CDK5 (Cyclin-dependent kinase 5) inhibits [this gene product] [REACH, RLIMS-P, SIGNOR, Sparser; PMID 24607229, 27443506, 29423241]
12. EPHB2 (Ephrin type-B receptor 2) activates [this gene product] [HPRD, PhosphoPoint, REACH, SIGNOR, Sparser, iPTMnet; PMID 11799243, 29423241, 33661095]
13. PRKCG (Protein kinase C gamma type) activates [this gene product] [HPRD, HPRD-phos, PhosphoPoint, PhosphoSite, SIGNOR, iPTMnet, phosphoELM; PMID 11306676, 12147342, 8940188]
14. CAMK2D (Calcium/calmodulin-dependent protein kinase type II subunit delta) acts on [this gene product] [HPRD, PhosphoPoint; PMID 16120608, 16436603]
15. CSNK2A1 (Casein kinase II subunit alpha) inhibits [this gene product] [SIGNOR, Sparser, iPTMnet; PMID 15537897, 29423241]
16. IL16 (Pro-interleukin-16) acts on [this gene product] [CellTalkDB, HPRD; PMID 32103204, 10479680]
17. PTPN11 (Tyrosine-protein phosphatase non-receptor type 11) inhibits [this gene product] [HPRD, SIGNOR; PMID 10381539, 32140036]
18. PTPRG (Receptor-type tyrosine-protein phosphatase gamma) activates [this gene product] [SIGNOR, SPIKE; PMID 25624455, 19167335]
19. MIB2 (E3 ubiquitin-protein ligase MIB2) inhibits [this gene product] [SIGNOR; PMID 20604708]
20. PRKACA (cAMP-dependent protein kinase catalytic subunit alpha) activates [this gene product] [PhosphoSite, SIGNOR; PMID 24431445]
21. PTEN (Phosphatidylinositol 3,4,5-trisphosphate 3-phosphatase and dual-specificity protein phosphatase PTEN) inhibits [this gene product] [SIGNOR; PMID 33348808]
22. RACK1 (Small ribosomal subunit protein RACK1) inhibits [this gene product] [HPRD, Wang; PMID 12524444]
23. VEGFA (Vascular endothelial growth factor A, long form) acts on [this gene product] [CellTalkDB; PMID 32103204]
24. CREB1 (Cyclic AMP-responsive element-binding protein 1) induces transcription of [this gene product] [ExTRI, NTNU.Curated; PMID 15774772, 16313514, 22364833, 23012887]
25. FOXP2 (Forkhead box protein P2) induces transcription of [this gene product] [SIGNOR; PMID 25232744]
26. HDAC1 (Histone deacetylase 1) induces transcription of [this gene product] [TRRUST; PMID 19081374]
27. MECP2 (Methyl-CpG-binding protein 2) represses transcription of [this gene product] [SIGNOR; PMID 18952054]
28. REST (RE1-silencing transcription factor) represses transcription of [this gene product] [ExTRI, GEREDB, NTNU.Curated, Pavlidis2021; PMID 15755907]
29. Phosphorylation at Ser383 by CAMK2A [HPRD, KEA; PMID 8940188]; CAMK2B [HPRD, KEA; PMID 8940188]
30. Phosphorylation at Tyr932 by FYN [HPRD, KEA, SIGNOR; PMID 11024032]
31. Phosphorylation at Tyr1039 by FYN [HPRD, KEA, PhosphoSite, SIGNOR; PMID 11024032]
32. Phosphorylation at Tyr1070 by FYN [HPRD, KEA, REACH, SIGNOR; PMID 11024032, 26229100]
33. Phosphorylation at Tyr1109 by FYN [HPRD, KEA, SIGNOR; PMID 11024032]
34. Phosphorylation at Ser1116 by CDK5 [REACH, RLIMS-P, SIGNOR, Sparser; PMID 24607229, 27443506]
35. Phosphorylation at Ser1166 by PRKACA [PhosphoSite, SIGNOR; PMID 24431445]
36. Phosphorylation at Tyr1252 by FYN [HPRD, KEA, REACH, SIGNOR, Sparser; PMID 11024032, 18673451, 19482714, 21896318, 23127881, 23357553]
37. Phosphorylation at Ser1303 by DAPK1 [PhosphoSite, REACH, RLIMS-P, SIGNOR, Sparser; PMID 20141836, 22492045, 23085545, 23144645, 23880846, 25995053, 27447806, 28211672, 28614711, 28731405, 31978252, 32189130, 33692666, 34704002]; PRKCA [HPRD, KEA, PhosphoSite, SIGNOR, phosphoELM; PMID 11306676, 12147342, 8940188]; PRKCG [HPRD, KEA, PhosphoSite, SIGNOR, phosphoELM; PMID 11306676, 12147342, 8940188]; CAMK2A [HPRD, KEA, PhosphoSite, SIGNOR, phosphoELM; PMID 11306676, 12147342, 8940188]; CAMK2B [HPRD, KEA, PhosphoSite, SIGNOR, phosphoELM; PMID 11306676, 12147342, 8940188]; PRKCB [HPRD, KEA, PhosphoSite, SIGNOR, phosphoELM; PMID 11306676, 12147342, 8940188]
38. Phosphorylation at Ser1323 by PRKCB [HPRD, KEA, PhosphoSite, SIGNOR, phosphoELM; PMID 11306676, 17570479]; PRKCA [HPRD, KEA, PhosphoNetworks, PhosphoSite, SIGNOR, phosphoELM; PMID 11306676]; PRKCG [HPRD, KEA, PhosphoSite, SIGNOR, phosphoELM; PMID 11306676]
39. Phosphorylation at Tyr1336 by FYN [HPRD, KEA, REACH, SIGNOR, Sparser; PMID 11024032, 18673451, 18694808, 19482714, 21896318, 23357553]
40. Dephosphorylation at Tyr1474 by PTPN5 [SIGNOR; PMID 19625523, 20427654]; PTPRG [SIGNOR; PMID 25624455]; PTPN11 [SIGNOR; PMID 32140036]
41. Phosphorylation at Tyr1474 by FYN [HPRD, KEA, PhosphoSite, REACH, SIGNOR, Sparser; PMID 11024032, 11483655, 16190898, 18673451, 18932218, 19026408, 19477150, 19482714, 19874789, 20053906, 20722721, 21054385, 21686074, 22009355, 23127881, 23162743, 23357553, 24611998, 25364767, 27134685, 28497343, 28526038, 29098072, 29413525, 29780350, 30482274, 30800052, 31551781, 32580508, 33013322, 33285637, 33363455, 34195199]; SRC [HPRD, KEA, PhosphoSite, REACH, RLIMS-P, SIGNOR, Sparser; PMID 11024032, 11483655, 18184784, 21704719, 22516618, 26515544, 27313535, 28106041, 29042318, 29422059, 30846840, 32140036]; PTPN5 [REACH, SIGNOR; PMID 20427654, 24012328, 26391783, 27127657, 27457929, 29671352]; EPHB2 [REACH, SIGNOR, Sparser; PMID 29423241, 33661095]; PTPRG [SIGNOR; PMID 25624455]
42. Phosphorylation at Ser1479 by CSNK2A1 [SIGNOR; PMID 15537897]
43. Binding partners, no direction known: ACTN2 [HPRD, SPIKE; PMID 9009191, 16713569]; DLG1 [HINT, HPRD, IntAct, LMPID, Lit-BM-17; PMID 24550280, 30126976, 35914814, 8601796, 10336672, 11997254]; DLG2 [HINT, HPRD, Lit-BM-17; PMID 35914814, 9278515, 11997254, 12890763, 9806853]; DLG3 [HINT, HPRD, Lit-BM-17; PMID 11937501, 9278515, 8780649, 11997254, 12738960]; [this gene product] [HINT, HPRD; PMID 10458595, 15888440, 26912815, 34321660, 35830796]; MAGI3 [DOMINO, HPRD, SPIKE; PMID 10748157]; PRKN [HPRD, Lit-BM-17; PMID 11679592, 25241761]

Intercellular roles and location: cell surface, extracellular, intracellular, ion channel, peripheral, plasma membrane, receptor, transmembrane, transporter
NetPath pathways: Brain-derived neurotrophic factor (BDNF); Ghrelin

Target: GRIN2B
Identifier: Q13224
Protein name: Glutamate receptor ionotropic, NMDA 2B